# Metacycline
KEGG drug group DG00514

[Class]
  Antibacterial
  DG01197  Tetracycline antibiotic

[Members]
  D04972  Methacycline (USAN); Metacycline (INN)
  D00849  Methacycline hydrochloride (JAN/USP)

[Comment]
  ATC code: J01AA05
